MNXR206443: reaction in the MetaNetX namespace

Reaction: PMF [side 1] + Prolyl-Tryptophanyl-Lysine [side 1] = PMF [side 2] + Prolyl-Tryptophanyl-Lysine [side 2]
Mass and charge balanced. Transport between compartments.

The same reaction in each source database:
- VMH PROTRPLYSt: h [extracellular] + Prolyl-Tryptophanyl-Lysine [extracellular] => h [cytosol] + Prolyl-Tryptophanyl-Lysine [cytosol]
